Pathology and molecular mechanisms of Schistosoma japonicum-associated liver fibrosis
Pathology and molecular mechanisms of Schistosoma japonicum-associated liver fibrosis. Zhilong Liu, et al. Front Cell Infect Microbiol. 2022;12:1035765. PMC9650140, F2

The role of NLRP3 in SSLF. The Dectin-1/Syk signaling pathway promotes NLRP3 inflammasome activation via phosphorylation of ASC. p-syk dependent NOX2 induced production of ROS facilitates NLRP3 inflammasome activation. Vitamin E likely inhibits SSLF by suppressing ROS production and relieving inflammatory injury.

Candidate Homo sapiens genes, from OCR of the figure and alias matching: NLRP3, STS, PYCARD, CYBB, IL13, IL18, SYK, CLEC7A
